Caption: Mechanisms of TCA cycle metabolites in chronic airway inflammatory diseases. The development of bronchial asthma significantly influences disease progression, primarily through its impact on the abundance of itaconic acid and α-KG within the TCA cycle. Elevated expression of IDH results in the increased expression of α-KG, which in turn facilitates the activation of TET enzymes and ultimately induces the hypomethylation of specific genes, including TGF-β2 and COL3A. HDMs or STING pathway stimulation catalyzes the production of the itaconate by inducing the expression of IRG1. The IRG1/itaconate pathway decreases the allergen uptake and antigen presentation capacity of DCs to CD4+ T cells and influences the expression of SOD1 and NOX1. The progression of COPD is significantly influenced by the interplay between pyruvate and oxidative stress. CO reduces the oxygen-binding capacity of hemoglobin, which leads to a reduction in the overall activity of aerobic pathways and an increase in anaerobic glycolysis activity. (The blue arrows represent promotion, and the red arrows represent inhibition; created using BioRender.com)
Paper: Emerging role of the TCA cycle and its metabolites in lung disease. Xinan Lu, et al. Front Physiol. 2025;16(NA). PMC12394498, F1
Pathway figure: TCA cycle metabolites in chronic airway inflammatory diseases
